# References for The Putative Mycobacterial Outer Membrane Porin, LprG (LprG; P27) Family (TC 9.B.138)

Bianco, M.V., F.C. Blanco, B. Imperiale, M.A. Forrellad, R.V. Rocha, L.I. Klepp, A.A. Cataldi, N. Morcillo, and F. Bigi. (2011). Role of P27 -P55 operon from Mycobacterium tuberculosis in the resistance to toxic compounds. BMC Infect Dis 11: 195.
Farrow, M.F. and E.J. Rubin. (2008). Function of a mycobacterial major facilitator superfamily pump requires a membrane-associated lipoprotein. J. Bacteriol. 190: 1783-1791.
Luthra, A., G. Zhu, D.C. Desrosiers, C.H. Eggers, V. Mulay, A. Anand, F.A. McArthur, F.B. Romano, M.J. Caimano, A.P. Heuck, M.G. Malkowski, and J.D. Radolf. (2011). The transition from closed to open conformation of Treponema pallidum outer membrane-associated lipoprotein TP0453 involves membrane sensing and integration by two amphipathic helices. J. Biol. Chem. 286: 41656-41668.
Nisbett, L.M., M.L. Previti, and J.C. Seeliger. (2023). A Loss of Function in LprG-Rv1410c Homologues Attenuates Growth during Biofilm Formation in. Pathogens 12:.